Curated chemical-gene interactions, Comparative Toxicogenomics Database
Organism: Homo sapiens

The compound results in decreased expression of mRNA:
- SP1, SP3, VEGFC (PMID 24907531)
- BIRC5 (PMID 17124180)
- EPHX1 (PMID 24315822)
- EPS8 (PMID 19799886)
- HSD17B2 (PMID 16807381)
- LRRK2 (PMID 38857675)
- SMPD3 (PMID 19698806)

The compound results in decreased expression of protein:
- AHR, CYP1A1, CYP1B1 (PMID 25110054)
- EPS8, SRC (PMID 19799886)
- MCL1 (PMID 34963561)
- SP1 (PMID 26427350)

The compound results in increased activity of protein:
- TP53 (PMID 17124180)

The compound results in increased phosphorylation of protein:
- TP53 (PMID 15489892)

The compound results in increased expression of mRNA:
- ULBP1 (PMID 24907531)

Interactions in context:
- the compound inhibits the reaction [Fluorouracil results in increased expression of BAK1 protein] (PMID 15489892)
- the compound inhibits the reaction [Quinacrine results in increased expression of BAX mRNA] (PMID 28867437)
- the compound inhibits the reaction [Quinacrine results in increased expression of BAX protein] (PMID 28867437)
- the compound inhibits the reaction [Fluorouracil results in increased expression of BBC3 protein] (PMID 15489892)
- the compound inhibits the reaction [[TP53 protein binds to SP1 protein] which results in increased expression of BBC3 mRNA] (PMID 15489892)
- the compound inhibits the reaction [Fluorouracil results in increased expression of CDKN1A protein] (PMID 15489892)
- the compound inhibits the reaction [SP1 protein binds to CDKN1A promoter] (PMID 15489892)
- the compound inhibits the reaction [[TP53 protein binds to SP1 protein] which results in increased expression of CDKN1A mRNA] (PMID 15489892)
- the compound inhibits the reaction [9,10-Dimethyl-1,2-benzanthracene results in increased expression of and affects the localization of CTNNB1 protein] (PMID 29663660)
- the compound inhibits the reaction [ESR1 protein results in increased expression of TNF mRNA] (PMID 23733894)
- the compound inhibits the reaction [tricarbonyldichlororuthenium (II) dimer results in increased expression of HMOX1 mRNA] (PMID 26385185)
- the compound inhibits the reaction [tricarbonyldichlororuthenium (II) dimer results in increased expression of HMOX1 protein] (PMID 26385185)
- the compound inhibits the reaction [Promegestone promotes the reaction [SP1 protein binds to HSD17B2 promoter]] (PMID 16807381)
- the compound inhibits the reaction [Promegestone promotes the reaction [SP3 protein binds to HSD17B2 promoter]] (PMID 16807381)
- the compound inhibits the reaction [SP1 protein binds to HSD17B2 promoter] (PMID 16807381)
- the compound inhibits the reaction [SP3 protein binds to HSD17B2 promoter] (PMID 16807381)
- the compound inhibits the reaction [Manganese results in increased expression of LRRK2 mRNA] (PMID 38857675)
- the compound inhibits the reaction [Tetrachlorodibenzodioxin results in increased expression of MUC5AC mRNA] (PMID 20971882)
- the compound inhibits the reaction [9,10-Dimethyl-1,2-benzanthracene results in increased expression of PCNA protein] (PMID 29663660)
- the compound inhibits the reaction [[WEHI-539 co-treated with venetoclax co-treated with hydroquinone] results in increased expression of PMAIP1 mRNA] (PMID 35561756)
- the compound inhibits the reaction [[WEHI-539 co-treated with venetoclax co-treated with hydroquinone] results in increased expression of PMAIP1 protein] (PMID 35561756)
- the compound inhibits the reaction [[WEHI-539 co-treated with venetoclax] results in increased expression of PMAIP1 mRNA] (PMID 35561756)
- the compound inhibits the reaction [[WEHI-539 co-treated with venetoclax] results in increased expression of PMAIP1 protein] (PMID 35561756)
- the compound inhibits the reaction [Buthionine Sulfoximine results in increased activity of SP1 protein] (PMID 11261509)
- the compound inhibits the reaction [Camptothecin results in increased activity of SP1 protein] (PMID 11261509)
- the compound inhibits the reaction [homocysteic acid results in increased activity of SP1 protein] (PMID 11261509)
- the compound inhibits the reaction [[SP1 protein binds to TINF2 promoter] which results in increased expression of TINF2 mRNA] (PMID 21731707)
- the compound inhibits the reaction [SP1 protein results in increased expression of ZBTB7A mRNA] (PMID 25875864)
- the compound inhibits the reaction [Buthionine Sulfoximine results in increased activity of SP3 protein] (PMID 11261509)
- the compound inhibits the reaction [Camptothecin results in increased activity of SP3 protein] (PMID 11261509)
- the compound inhibits the reaction [homocysteic acid results in increased activity of SP3 protein] (PMID 11261509)
- the compound inhibits the reaction [Quercetin results in increased expression of TNFRSF10B mRNA] (PMID 18980244)
- the compound inhibits the reaction [trichostatin A results in increased expression of TNFSF9 mRNA] (PMID 19759901)
- the compound inhibits the reaction [9,10-Dimethyl-1,2-benzanthracene results in increased expression of TWIST1 protein] (PMID 29663660)
- the compound inhibits the reaction [aristolochic acid I results in increased expression of VEGFA mRNA] (PMID 21554934)
- the compound inhibits the reaction [aristolochic acid I results in increased expression of VEGFA protein] (PMID 21554934)

Effects on cell and tissue processes:
- the compound inhibits the reaction [9,10-Dimethyl-1,2-benzanthracene results in increased cell population proliferation], in HeLa Cells (PMID 29663660)
- the compound inhibits the reaction [9,10-Dimethyl-1,2-benzanthracene results in increased cell population proliferation], in MCF-7 Cells (PMID 29663660)
- the compound inhibits the reaction [9,10-Dimethyl-1,2-benzanthracene results in increased cell population proliferation], in Breast, Cell Line, Tumor (PMID 29663660)
- the compound results in increased positive regulation of cell death, in Peripheral Nervous System, Cell Line, Tumor (PMID 33948356)

Compound: mithramycin A (MeSH C066851)
